Schematic model depicting the proposed signaling pathway in LH/hCG-induced LHR mRNA down regulation
Regulation of luteinizing hormone receptor expression by an RNA binding protein: Role of ERK signaling. K.M.J. Menon, et al. Indian J Med Res. 2014 Nov;140(Suppl 1):S112-S119. PMC4345741, F6

Schematic model depicting the proposed signaling pathway in LH/hCG-induced LHR mRNA down regulation. Binding of ligand to LH receptor induces activation of ERK1/2 through the cAMP/PKA pathway. This leads to an increase in the expression of LRBP and thereby its LHR mRNA binding activity, which ultimately results in LHR mRNA degradation. (Source: Ref. , Reproduced with permission).
